Caption: Proposed biosynthetic pathway of sesquiterpenes in the EOs of A. nakaii.
Paper: Insecticidal Terpenes From the Essential Oils of Artemisia nakaii and Their Inhibitory Effects on Acetylcholinesterase. Jiayi Liu, et al. Front Plant Sci. 2021;12:720816. PMC8397410, F4
Pathway figure: Insecticidal Terpenes From the Essential Oils of Artemisia nakaii and Their Inhibitory Effects on Acetylcholinesterase
